Text mining of the figure suggests these Homo sapiens genes: HBQ1, HBD, HBZ, HBA2, HBB, HBG2, HBM, HBA1, SGCB, HBG1, HBE1

Caption: Mechanism of fetal hemoglobin induction by hydroxyurea. Hydroxyurea is metabolized by an unknown pathway to produce nitric oxide that binds and activates sGC. Alternatively, hydroxyurea may be able to directly activate sGC. Activation of sGC increases production of cGMP, which probably influences some transcription factors leading to increased fetal hemoglobin synthesis.
Paper: A role for nitric oxide in hydroxyurea-mediated fetal hemoglobin induction. S. Bruce King. J Clin Invest. 2003 Jan 15;111(2):171-172. PMC151883, F1
Pathway figure: Mechanism of fetal hemoglobin induction by hydroxyurea
